NR1H4 (Homo sapiens): relations recorded in Comparative Toxicogenomics Database
Pathway Commons computed the links between genes from records about chemicals. Many just mean that two genes share a chemical or a treatment in the cited papers.

NR1H4 catalyses a step that precedes the step catalysed by APOA1 [PMID 20079722]; CES1 [PMID 8049197, 11015575, 12773168, 30996006]; CYP11A1 [PMID 10888668, 11226075, 16054388, 16199348, 19900470, 30996006]; CYP27A1 [PMID 8078928, 8443234, 8496670, 9215552, 9660774, 11408283 and 8 more]; CYP3A4 [PMID 30996006]; CYP46A1 [PMID 14640697, 19286353, 30996006]; CYP7A1 [PMID 1175606, 7925343, 11013305, 12700418, 15696852, 30996006]; FGFR4 [PMID 15750181, 30996006]; LCAT [PMID 4847537, 30996006]; LDLR [PMID 12107554, 20079722]; TMEM97 [PMID 18070364, 30996006].
NR1H4 changes the state of APOA1 [PMID 20079722]; CASP3 [PMID 28275691, 30996006, 35385781]; CES1 [PMID 16282638, 20079722]; CLEC4E [PMID 26296894, 30996006]; ELANE [PMID 20079722, 25920576]; MAPK8 [PMID 25496033]; MAPK9 [PMID 25496033]; NR1I3 [PMID 16051528, 30996006]; PPARA [PMID 11779144, 30996006]; PTK2 [PMID 30996006, 35385781]; RXRA [PMID 11779144, 30996006]; SLCO1B1 [PMID 22961653, 31254566]; SREBF1 [PMID 20079722, 27324795, 30140005, 30996006]; SREBF2 [PMID 27324795, 30996006]; VDR [PMID 16051528, 30996006].
NR1H4 controls expression of ABCB11 [PMID 17963371]; ABCB4 [PMID 14527955]; ABCC4 [PMID 22291955]; CPT1A [PMID 27939985]; CYP7A1 [PMID 10777541, 17963371]; FABP6 [PMID 17963371]; FASN [PMID 27939985]; FGF19 [PMID 22561792]; HHEX [PMID 19072826]; NR0B2 [PMID 17963371, 19072826, 21480330, 22540009]; PPARA [PMID 27939985]; SCARB1 [PMID 22540009]; SLC51A [PMID 16423920, 24703425]; SLC51B [PMID 16423920, 24703425]; SREBF1 [PMID 27939985]; UGT1A3 [PMID 20189675]; UGT2B7 [PMID 15821044].
NR1H4 controls production of lipid [PMID 20079722].
NR1H4 has its expression controlled by NR1I2 [PMID 22790967]; PRKACA [PMID 27743861]; PRKACB [PMID 27743861]; TNF [PMID 30547786]; TP73.
NR1H4 has its state changed by ABCB1 [PMID 15861398, 20595473, 27773686]; ABCB11 [PMID 11179459, 11557132, 15901796, 19223659, 19445040, 20147439 and 3 more]; ABCC3 [PMID 19445040, 30639138]; ABCG2 [PMID 19232821, 27773686]; AKR1B1 [PMID 27773686, 37257577]; AKR1B10 [PMID 15491415, 21187079, 21291553]; AKR1C3 [PMID 15491415, 21187079, 21291553]; CAV1 [PMID 14647059, 19445040]; CAV2 [PMID 14647059, 19445040]; CES1 [PMID 15307955, 21049984]; CES2 [PMID 15307955, 21049984]; CYP3A4 [PMID 15935148, 19487251]; FADS1 [PMID 15307955]; FGF19; HSD11B1 [PMID 12519787, 12525500, 13130122, 14527955, 14684751, 15307955 and 16 more]; IL1B [PMID 19445040, 30876886]; IL6 [PMID 19445040, 30876886]; PLA2G5 [PMID 9495842, 15307955]; PRKACA [PMID 27743861]; PRKACB [PMID 27743861]; SLC10A1 [PMID 19445040, 19464309, 23850984, 25106415, 25862123, 27450509 and 3 more]; SLC22A4 [PMID 27773686, 37453608]; SLC22A5 [PMID 27773686, 37453608]; SLC29A4 [PMID 27773686, 37453608]; SLC51A [PMID 19445040, 32294204].
NR1H4 has its state changed by SLC51B [PMID 19445040, 32294204]; SLC9A1 [PMID 27773686]; SLCO1B1 [PMID 13130122, 14684751, 15375181, 15489543, 15821044, 15935148 and 13 more]; SLCO1B3 [PMID 13130122, 14684751, 15375181, 15489543, 15821044, 15935148 and 11 more]; SLCO2B1 [PMID 13130122, 15375181, 19445040, 19965603, 22540009, 24285294]; SULT2A1 [PMID 14684751, 15489543, 15821044, 17963371, 18180267, 21291553 and 1 more]; TNF [PMID 19445040, 30876886].
NR1H4 is affected by (+)-epicatechin-3-O-gallate [PMID 22178739]; (-)-epigallocatechin 3-gallate [PMID 22178739]; (S)-colchicine [PMID 25257666]; 1-naphthyl isothiocyanate [PMID 27344345]; 17alpha-ethynylestradiol [PMID 17108234, 25257666, 27090119, 27743861, 27818225]; 17beta-estradiol [PMID 20106945, 25257666, 35802278]; 2,2',4,4',5,5'-hexachlorobiphenyl [PMID 27589886]; 2,2',4,4'-Tetrabromodiphenyl ether [PMID 19095052]; 2,3,7,8-tetrachlorodibenzodioxine [PMID 16054898, 19692669, 20106945, 21215274, 21632981, 21724226 and 2 more]; 22,23-dihydroavermectin B1a [PMID 25257666]; 3,3',4,4',5-pentachlorobiphenyl [PMID 19692669]; 3,6-diaminoacridine [PMID 25257666, 30818834]; 4'-epidoxorubicin [PMID 25257666]; 4'-hydroxyacetophenone [PMID 36542898]; 4-\{[(5,5,8,8-tetramethyl-5,6,7,8-tetrahydronaphthalen-2-yl)carbonyl]amino\}benzoic acid [PMID 25257666]; 5-aza-2'-deoxycytidine [PMID 30818834]; 9-aminoacridine [PMID 25257666]; Alisol B [PMID 37089921]; Alisol C 23-acetate; Atractylenolide II [PMID 36542898]; CGP 52608 [PMID 28238834]; Copper [PMID 20971185]; Cyclopamine [PMID 25257666]; DDE [PMID 28392238]; Dasatinib [PMID 30996006].
NR1H4 is affected by Diphenadione [PMID 25257666]; Docetaxel [PMID 25257666]; Doramectin [PMID 25257666, 27773686]; Fexaramine [PMID 17567710]; GW 4064 [PMID 14684751, 15307955, 15980055, 17567710, 20189675, 21242261 and 14 more]; GW 7647 [PMID 30611723]; Glucose [PMID 36156098]; Imazethapyr; Isradipine [PMID 27773686]; Moxidectin [PMID 25257666, 27773686]; Muraglitazar [PMID 24534255]; Nisoldipine [PMID 25257666]; Pirarubicin [PMID 25257666]; Selamectin [PMID 25257666, 27773686]; Vincristine [PMID 25257666]; Yangonin; abamectin [PMID 25257666]; actinomycin D [PMID 25257666]; aflatoxin B1 [PMID 20106945, 21632981, 21641981, 22100608, 27153756]; albendazole [PMID 25257666]; albendazole S-oxide [PMID 25257666]; aldehyde [PMID 25014914]; all-trans-retinoic acid [PMID 17567710, 25257666]; alpha-linolenic acid [PMID 15307955]; alvocidib [PMID 25257666].
NR1H4 is affected by apigenin [PMID 25257666]; arachidonic acid [PMID 15307955]; arotinoid acid [PMID 17567710]; artenimol [PMID 27939985]; atazanavir sulfate [PMID 32152650]; benazepril [PMID 25257666]; benidipine [PMID 25257666, 27773686]; benomyl [PMID 25257666]; benzo[a]pyrene [PMID 19737606, 20106945, 21632981, 22316170, 26238291, 27901495 and 1 more]; beta-hexachlorocyclohexane [PMID 28392238]; beta-naphthoflavone [PMID 19737606]; bezafibrate [PMID 24534255]; bifenthrin [PMID 25257666]; biochanin A [PMID 25257666]; birabresib [PMID 35486664]; bortezomib [PMID 25257666]; bosentan [PMID 29761207]; butachlor [PMID 20143881]; butanal [PMID 26079696]; carbendazim [PMID 25257666]; chenodeoxycholic acid [PMID 13130122, 14684751, 15145977, 15307955, 15935148, 15980055 and 21 more]; chlorogenic acid [PMID 36542898]; cholanic acid; cholic acid [PMID 15694933, 22561792, 25055961]; chrysin [PMID 25257666].
NR1H4 is affected by ciclobendazole [PMID 25257666]; cilnidipine [PMID 25257666, 27773686]; cisplatin [PMID 27392435]; clevidipine [PMID 27773686]; copper(II) sulfate [PMID 19549813]; cyclosporin A [PMID 19770486, 20106945, 24973091, 25562108, 27765674, 27989131 and 1 more]; cyfluthrin [PMID 25257666]; cyhalothrin [PMID 25257666]; cypermethrin [PMID 25257666]; daunorubicin [PMID 25257666]; deltamethrin [PMID 25257666]; deoxycholic acid [PMID 14684751, 17567710, 22531947, 22561792, 25055961, 25257666 and 3 more]; dicrotophos [PMID 28302478]; digoxin [PMID 25257666]; dipyridamole [PMID 25257666]; dobutamine [PMID 22414727]; docosahexaenoic acid [PMID 15307955]; doxorubicin [PMID 25257666, 27773686]; emamectin [PMID 25257666, 27773686]; emetine [PMID 25257666]; eprinomectin [PMID 27773686]; ethacridine [PMID 25257666]; ethambutol [PMID 35835356]; ethanol [PMID 16946407, 27939985, 34217791, 35149083]; ethylestrenol [PMID 25257666].
NR1H4 is affected by farnesol [PMID 30611723]; felodipine [PMID 25257666, 27773686]; fenbendazole [PMID 25257666]; fenofibrate [PMID 24534255]; fenvalerate [PMID 25257666]; flucythrinate [PMID 25257666]; fluoxastrobin [PMID 30818834]; fluvalinate [PMID 25257666]; fulvestrant [PMID 25257666]; gallocatechin [PMID 22178739]; genistein [PMID 25257666]; glycochenodeoxycholic acid [PMID 32152650, 33819548]; glycocholic acid [PMID 17567710, 32152650, 33819548]; glycodeoxycholic acid [PMID 17567710, 32152650, 33819548]; griseofulvin [PMID 25257666]; guggulsterone [PMID 12705905, 22414727, 25257666, 27773686, 35523117]; hexadecanoic acid [PMID 30547786, 30738135]; hydrogen peroxide [PMID 23410634]; icariside II [PMID 35802278]; idarubicin [PMID 25257666]; imatinib methanesulfonate [PMID 22414727]; imazamox; imazapyr; isoniazide [PMID 32673658, 35835356]; isotretinoin [PMID 25257666].
NR1H4 is affected by ivermectin [PMID 27773686, 30738135]; juvenile hormone III; kadethrin [PMID 25257666]; kaempferol [PMID 36150480]; ketoconazole [PMID 16819505]; lacidipine [PMID 25257666, 27773686]; lercanidipine [PMID 25257666]; lithocholic acid [PMID 15821044, 21543282, 22531947, 22561792, 25055961, 25257666 and 1 more]; manidipine [PMID 25257666]; mebendazole [PMID 25257666]; menadione [PMID 23410634]; methylmercury chloride [PMID 28001369]; mitomycin C [PMID 25257666]; montelukast [PMID 22414727]; naphthalenes [PMID 21256005]; nefazodone [PMID 24136188, 32152650]; nemorubicin [PMID 25257666]; nicardipine [PMID 25257666, 27773686]; nifedipine [PMID 25257666]; nimodipine [PMID 25257666, 27773686]; nitrendipine [PMID 25257666]; nocodazole [PMID 25257666]; obeticholic acid [PMID 15911693, 17567710, 27871908, 35688268]; oleic acid [PMID 24534255, 30547786, 30611723]; oxfendazole [PMID 25257666].
NR1H4 is affected by papaverine [PMID 22414727]; paracetamol [PMID 21420995, 22230336, 27761495, 29067470, 33387578, 33819548 and 1 more]; paraquat [PMID 34681664]; pentamidine [PMID 22414727]; pentanal [PMID 26079696]; perfluorooctane-1-sulfonic acid [PMID 32253466, 37528559]; perfluorooctanoic acid [PMID 19162173, 32253466]; permethrin [PMID 30738135]; phenothrin [PMID 25257666]; picoxystrobin [PMID 30818834]; picropodophyllotoxin [PMID 25257666]; platycodin D [PMID 16626693]; podophyllotoxin [PMID 25257666]; propanal [PMID 26079696]; pyrazinecarboxamide [PMID 35835356]; quercetin [PMID 21632981]; quinolines [PMID 21256005]; rifampicin [PMID 35835356]; ritonavir [PMID 26626330]; rotenone [PMID 30818834]; scoparone [PMID 36542898]; silicon dioxide [PMID 25895662]; sirolimus [PMID 21245298]; sodium arsenite [PMID 29301061, 37682722]; tamibarotene [PMID 25257666].
NR1H4 is affected by tartrazine [PMID 33819548]; taurocholic acid [PMID 17567710, 18706437, 27160211]; taurodeoxycholic acid [PMID 17567710]; temozolomide [PMID 31758290]; tert-butyl hydroperoxide [PMID 15336504, 23410634]; tetrachloromethane [PMID 11566570]; topotecan [PMID 30818834]; triclosan [PMID 33819548, 34681664]; trifloxystrobin [PMID 30818834]; tris(2-butoxyethyl) phosphate [PMID 29024780]; urethane [PMID 28818685]; ursodeoxycholic acid [PMID 14684751, 17567710, 18706437, 24312631, 25257666, 25582706]; valproic acid [PMID 27765674, 29154799, 29501571]; vincaleukoblastine [PMID 25257666]; vinorelbine [PMID 25257666]; zoledronic acid [PMID 24714768].
NR1H4 is in a complex with ABCB11; ABCB4; ABCC4; FGF19; HHEX; NCOA1; NCOA2; PRMT1; RORA; RXRA; SOD3; UGT1A3; UGT2B7.